# Acetazolamide Drug Metabolism Action Pathway (SMP0143257, PW144925)

Organism: Homo sapiens
Category: Drug Action

## Compounds and other labels in the diagram
Acetazolamide